Glycan: (Gal)3 (GlcNAc)5 (LFuc)1 (Man)3
KEGG glycan G04203

## Properties
Mass: 2153
Composition: (Gal)3 (GlcNAc)5 (LFuc)1 (Man)3

## Cross-references
CCSD
GlyTouCan: G80163ME
JCGGDB: JCGG-STR010772
